CACNA1A (Homo sapiens): relations recorded in HumanCyc
The pairs below are inferred automatically from reactions and complexes. Any citations are for those, not for the pair itself.

CACNA1A catalyses a step that follows the step catalysed by SLC24A1 [PMID 1309948, 2457808, 2844759, 5961668, 6218823, 8107964 and 56 more]; SLC8A3 [PMID 1309948, 1374913, 2457808, 2844759, 5961668, 6218823 and 54 more].
CACNA1A catalyses a step that precedes the step catalysed by SLC24A1 [PMID 1309948, 2457808, 2844759, 5961668, 6218823, 8107964 and 56 more]; SLC8A3 [PMID 1309948, 1374913, 2457808, 2844759, 5961668, 6218823 and 54 more].
CACNA1A controls transport of the chemical calcium(2+) [PMID 1309948, 2457808, 2844759, 5961668, 6218823, 8107964 and 49 more].